ADGRF5 (G protein-coupled receptor 116)
Signalling relations curated in SPIKE. Organism: Homo sapiens.

Member of: Adhesion GPCRs (family)